Pathway figure: Chymomyza costata exposed to Long Day (LD), Short Day (SD) and Transfer (T) from LD to SD photoperiodic conditions
Paper: Early transcriptional events linked to induction of diapause revealed by RNAseq in larvae of drosophilid fly, Chymomyza costata. Rodolphe Poupardin, et al. BMC Genomics. 2015;16:720. PMC4578651, F4
Text mining of the figure suggests these Homo sapiens genes: MYT1, E2F2, ZWILCH, BORA, AGO2, DPY30

Caption: Differential expression of the genes coding for development regulatory factors in larvae of Chymomyza costata exposed to Long Day (LD), Short Day (SD) and Transfer (T) from LD to SD photoperiodic conditions. The heat map (a) shows log2 fold transformed differences in mRNA relative abundances obtained by DeSEQ2 analysis of RNAseq (Illumina) sequencing data. The schematic depiction (b) of biosynthetic pathway for 20-hydroxyecdysone production exhibits differential expression of six selected genes coding for important enzymes shown in a form of small heat maps (organized similarly as in a). The numbers in heat maps show fold changes (without log2 transformation)
